Organism: Homo sapiens
Source: CORUM
Cell line: HEp-2 cells
Purification: coimmunoprecipitation; far western blotting
Reference: PMID 12551915

Subunits (3):
- EPS15 (epidermal growth factor receptor pathway substrate 15): Epidermal growth factor receptor substrate 15
- HGS (hepatocyte growth factor-regulated tyrosine kinase substrate): Hepatocyte growth factor-regulated tyrosine kinase substrate
- STAM (signal transducing adaptor molecule): Signal transducing adapter molecule 1

Complex: Protein-sorting ternary complex (EPS15, HGS, STAM1)
Hrs, Eps15, and STAM proteins function in a multivalent complex that sorts ubiquitinated proteins into the multivesicular body pathway.
Functions: protein targeting; intracellular protein transport; protein transport
